# PR:O22932

Organism: Arabidopsis thaliana
Source: iPTMnet
Note: the organism is that of the substrates

Substrates (phosphorylation sites) (1):
- CBL2 (calcineurin B-like protein 2): S216 (PRO); PMID 21685179
